Reaction: 3-(cis-5,6-dihydroxycyclohexa-1,3-dien-1-yl)propanoate:NAD+ oxidoreductase
KEGG reaction R06784

Equation
cis-3-(Carboxy-ethyl)-3,5-cyclo-hexadiene-1,2-diol + NAD+ <=> 3-(2,3-Dihydroxyphenyl)propanoate + NADH + H+

Compounds
  NAD+ (C00003, C21H28N7O14P2)
  NADH (C00004, C21H29N7O14P2)
  H+ (C00080, H)
  3-(2,3-Dihydroxyphenyl)propanoate (C04044, C9H10O4)
  cis-3-(Carboxy-ethyl)-3,5-cyclo-hexadiene-1,2-diol (C11588, C9H12O4)

Substrate-product pairs
  NAD+ / NADH (RC00001)
  3-(2,3-Dihydroxyphenyl)propanoate / cis-3-(Carboxy-ethyl)-3,5-cyclo-hexadiene-1,2-diol (RC00534)

Pathways
  Phenylalanine metabolism (map00360)
  Metabolic pathways (map01100)
  Microbial metabolism in diverse environments (map01120)
  Degradation of aromatic compounds (map01220)

Enzymes
  3-(cis-5,6-dihydroxycyclohexa-1,3-dien-1-yl)propanoate dehydrogenase (EC 1.3.1.87)

Orthologs
  2,3-dihydroxy-2,3-dihydrophenylpropionate dehydrogenase (hcaB, K05711): E. coli hcaB

Cross-references
  RHEA: 25065
